Comprehensive schematic of the ferroptosis signaling pathway in cancer
Genetic mutations governing ferroptosis sensitivity and resistance: a precision approach to cancer therapy. Peyman Tabnak, et al. Cell Death Dis. 2026 Dec;17(1). PMC13315318, F1

The diagram illustrates the iron-dependent lipid peroxidation process central to ferroptosis. Iron uptake occurs through transferrin (Tf) bound to the TfR1, followed by endosomal internalization, reduction of ferric iron (Fe³⁺) to ferrous iron (Fe²⁺) by STEAP3, and cytosolic release via DMT1. Labile iron can be sequestered in ferritin for storage or liberated via ferritinophagy to promote ROS generation through the Fenton reaction. In parallel, the cystine/glutamate antiporter system Xc⁻ (composed of SLC7A11/xCT and SLC3A2) imports cystine, which is reduced to cysteine for synthesis of GSH. GSH serves as an essential cofactor for GPX4, which reduces phospholipid hydroperoxides (PUFA-OOH) to harmless alcohols, thereby suppressing lipid peroxidation and ferroptosis. Conversely, ACSL4 and LPCAT3 incorporate PUFAs into membrane phospholipids, rendering them vulnerable to peroxidation. Additional GPX4-independent protective mechanisms include the FSP1–coenzyme Q10 (CoQ10)–NAD(P)H axis, DHODH, and the NRF2 pathway. Under oxidative or electrophilic stress, Keap1 releases NRF2, enabling its nuclear translocation. There, NRF2 heterodimerizes with small Maf (sMaf) proteins and binds to antioxidant response elements (AREs) in target gene promoters, upregulating expression of antioxidant proteins (including GPX4 and SLC7A11), iron regulators, and other cytoprotective factors to counteract lipid peroxidation. When these antioxidant defenses are overwhelmed, accumulated lipid peroxides disrupt membrane integrity, triggering ferroptotic cell death. This pathway holds substantial promise for targeted cancer therapies by exploiting ferroptosis vulnerabilities in resistant tumors

Automatic matches of the figure's words to Homo sapiens gene names (unchecked): TF, KEAP1, STEAP3, GSS, ALOX15, ACSL4, LPCAT3, GPX4, SLC7A11
